Study design and procedures
Identification of Candidate Genes Associated with Charcot-Marie-Tooth Disease by Network and Pathway Analysis. Min Zhong, et al. Biomed Res Int. 2020;2020:1353516. PMC7532371, F1

Study design and procedures. The green arrow to the right is the results.
